ADCY10 (adenylate cyclase 10 (soluble))
Signalling relations curated in SPIKE. Organism: Homo sapiens.

- Member of: ADCY (family)